Pathway figure: Model of glucagon‐like peptide‐1 (GLP‐1) receptor‐induced mitogenesis of juvenile human B‐cells through the calcineurin/nuclear factor of activated T cells (NFAT) pathway
Paper: How does glucagon‐like peptide 1 stimulate human β‐cell proliferation? A lesson from islet graft experiments. Yoshio Fujitani. J Diabetes Investig. 2018 Nov;9(6):1255-1257. PMC6215945, Figure 1
Text mining of the figure suggests these Homo sapiens genes: CCNA2, CCNA1, GLP1R, CDK1, NFATC1

Caption: Model of glucagon‐like peptide‐1 (GLP‐1) receptor‐induced mitogenesis of juvenile human β‐cells through the calcineurin/nuclear factor of activated T cells (NFAT) pathway. Binding of GLP‐1 (or exendin‐4 [Ex‐4]) to the GLP‐1 receptor (GLP‐1R) increases intracellular calcium concentrations through cyclic adenosine monophosphate (cAMP) production. An increase in intracellular calcium concentration potentiates calcineurin (Cn), a calcium‐sensitive phosphatase. Activated Cn dephosphorylates the cytoplasmic component of NFAT (NFATc), which triggers its rapid entry into the nucleus. In the nucleus, NFATc proteins assemble on deoxyribonucleic acid with partner proteins termed NFATn, thereby activating target genes, including cell cycle activators (cyclin A and CDK1) and proliferation‐activating transcription factors (TFs), such as Forkhead box protein M1, which are all produced at low levels in adult islets. FK‐506, a well‐known inhibitor of calcineurin, inhibits β‐cell proliferation and thus might predispose individuals to diabetes. CDK, cyclin dependent kinase; P, phosphorylation.
